Organism: Homo sapiens

Regulation collected from pathway and interaction resources:
1. CTNNB1 (Catenin beta-1) induces transcription of [this gene product] [SIGNOR; PMID 26214578]
2. FOXA1 (Hepatocyte nuclear factor 3-alpha) regulates transcription of [this gene product] [HOCOMOCO, PAZAR, ReMap, DoRothEA confidence B; PMID 21572391]
3. FOXP3 (Forkhead box protein P3) regulates transcription of [this gene product] [HTRIdb; PMID 20554955]

Intercellular roles and location: intracellular, transmembrane

Target: AFF3
Identifier: P51826
Protein name: AF4/FMR2 family member 3